Signalling family: SOMATOSTATIN signalling
Organism: Homo sapiens
Source: CellChatDB v2

Ligand -> receptor pairs (+ joins subunits):
- SST -> SSTR1 (secreted signaling; KEGG: hsa04080)
- SST -> SSTR2 (secreted signaling; KEGG: hsa04080)
- SST -> SSTR3 (secreted signaling; KEGG: hsa04080)
- SST -> SSTR4 (secreted signaling; KEGG: hsa04080)
- SST -> SSTR5 (secreted signaling; KEGG: hsa04080)
- CORT -> SSTR1 (secreted signaling; KEGG: hsa04080)
- CORT -> SSTR2 (secreted signaling; KEGG: hsa04080)
- CORT -> SSTR3 (secreted signaling; KEGG: hsa04080)
- CORT -> SSTR4 (secreted signaling; KEGG: hsa04080)
- CORT -> SSTR5 (secreted signaling; KEGG: hsa04080)

Ligand-side genes: CORT (Cortistatin); SST (Somatostatin)
Receptor genes: SSTR1 (Somatostatin receptor type 1); SSTR2 (Somatostatin receptor type 2); SSTR3 (Somatostatin receptor type 3); SSTR4 (Somatostatin receptor type 4); SSTR5 (Somatostatin receptor type 5)